Equation: (3Z)-4-(2-carboxyphenyl)-2-oxobut-3-enoate + H2O = 2-formylbenzoate + pyruvate
Left side:
- (3Z)-4-(2-carboxyphenyl)-2-oxobut-3-enoate [(3Z)-4-(2-carboxyphenyl)-2-oxobut-3-enoate(2−)]: CHEBI:58794; formula C11H6O5, charge -2; SMILES O=C([O-])C(=O)/C=C\c1ccccc1C(=O)[O-]
- H2O [water]: CHEBI:15377; formula H2O, charge 0; SMILES O
Right side:
- 2-formylbenzoate: CHEBI:58203; formula C8H5O3, charge -1; SMILES O=Cc1ccccc1C(=O)[O-]
- pyruvate: CHEBI:15361; formula C3H3O3, charge -1; SMILES CC(=O)C(=O)[O-]
Reaction SMILES (left to right): O=C([O-])C(=O)/C=C\C1=C(C(=O)[O-])C=CC=C1.[H]O[H]>>O=CC1=CC=CC=C1C(=O)[O-].CC(=O)C(=O)[O-]
Status: approved, chemically balanced.

Enzymes curated in Swiss-Prot (1 proteins, 1 organisms):
- Nocardioides sp. (strain KP7): phdJ (Q79EM8; experimental; PMID:9473051)

Literature: PMID:6833175, PMID:9473051

Enzyme classification: EC 4.1.2.34, 4-(2-carboxyphenyl)-2-oxobut-3-enoate aldolase
Gene Ontology function: GO:0018803 4-(2-carboxyphenyl)-2-oxobut-3-enoate aldolase activity
Cross-references: MetaCyc 4.1.2.34-RXN; KEGG R07713
Rhea entry RHEA:16453.
